Reaction: decanoate + nonanoate + undecanoate + hexanoate + pentanoate + butanoate + heptanoate + octanoate = 8 Smcfa-Blood-Pool
Not balanced or not checked.
Compounds:
- decanoate (MNXM1043; chebi:27689), C10H19O2, charge -1, SMILES CCCCCCCCCC(=O)[O-]
- nonanoate (MNXM12480; chebi:32361), C9H17O2, charge -1, SMILES CCCCCCCCC(=O)[O-]
- undecanoate (MNXM13228; chebi:32369), C11H21O2, charge -1, SMILES CCCCCCCCCCC(=O)[O-]
- hexanoate (MNXM1653; chebi:17120), C6H11O2, charge -1, SMILES CCCCCC(=O)[O-]
- pentanoate (MNXM3382; chebi:31011), C5H9O2, charge -1, SMILES CCCCC(=O)[O-]
- butanoate (MNXM458; chebi:17968), C4H7O2, charge -1, SMILES CCCC(=O)[O-]
- heptanoate (MNXM7416; chebi:32362), C7H13O2, charge -1, SMILES CCCCCCC(=O)[O-]
- octanoate (MNXM750; chebi:25646), C8H15O2, charge -1, SMILES CCCCCCCC(=O)[O-]
- Smcfa-Blood-Pool (MNXM1092282; biggM:M02909)

The same reaction in each source database:
- BiGG: 0.125 Butyrate (n-C4:0) + 0.125 Decanoate (n-C10:0) + 0.125 Octanoate (n-C8:0) + 0.125 Nonanoate + 0.125 Heptylic Acid + 0.125 Undecylic Acid + 0.125 Valeric Acid + 0.125 Caproic Acid = Smcfa-Blood-Pool

Names: HMR 0017

Source identifiers: BiGG HMR_0017
MetaNetX MNXR158247
